KIF9 (Homo sapiens): relations recorded in Comparative Toxicogenomics Database
This database curates links between chemicals and genes. Its gene-to-gene pairs are inferred by rule, often only because both genes are linked to the same chemical, so the cited papers may not show a direct effect.

KIF9 has its expression controlled by TGFB1 [PMID 30165855].
KIF9 is affected by (-)-demecolcine [PMID 23649840]; 17beta-estradiol [PMID 30165855]; Aflatoxin B2 alpha [PMID 30157460]; Copper [PMID 20971185]; all-trans-retinoic acid [PMID 33167477]; benzo[a]pyrene [PMID 27901495]; bisphenol A [PMID 31601247]; bortezomib [PMID 20977926]; fulvestrant [PMID 31601247]; leflunomide [PMID 28988120]; ozone [PMID 35430440]; phenobarbital [PMID 19159669]; sunitinib [PMID 31533062]; valproic acid [PMID 17963808, 21427059, 23179753, 25979313, 27188386, 28001369 and 1 more].